Snord87 (MGI:MGI:2387894)
Organism: Mus musculus
Type: Gene Ontology causal activity model

Annotated activities:
- Snord87 has no recorded biological process [no data found: GO_REF:0000015]
- Snord87 has rRNA 2'-O-ribose methylation guide activity [sequence orthology: PMID 12119114]
Other statements:
- Snord87 (located in nucleolus) [sequence orthology: PMID 12119114]